dolichyl-phosphate-mannose-protein mannosyltransferase
KEGG ortholog K00728
Symbol: POMT, pmt
EC: 2.4.1.109

[Reactions catalysed]
* Dolichyl phosphate D-mannose + [Protein]-L-serine <=> Dolichyl phosphate + 3-O-(alpha-D-Mannosyl)-L-serinyl-[protein] (R04072)
* Dolichyl phosphate D-mannose + [Protein]-L-serine <=> Dolichyl phosphate + G13027 (R07620)
* Dolichyl phosphate D-mannose + [Protein]-L-threonine <=> Dolichyl phosphate + 3-O-(alpha-D-Mannosyl)-L-threonyl-[protein] (R11399)

[Pathways]
* Other types of O-glycan biosynthesis (map00514)
* Mannose type O-glycan biosynthesis (map00515)
* Metabolic pathways (map01100)

[Modules]
* O-glycan biosynthesis, mannose type (core M3) (M00872)

[Diseases]
* Muscular dystrophy-dystroglycanopathy type A (H00120)
* Limb-girdle muscular dystrophy (H00593)
* Muscular dystrophy-dystroglycanopathy type C (H01959)
* Muscular dystrophy-dystroglycanopathy type B (H01960)
* Muscular dystrophy-dystroglycanopathy (H02307)

[Functional classification]
* KEGG Orthology (KO) > Brite Hierarchies > Protein families: metabolism > Glycosyltransferases
* Enzymes > 2. Transferases > 2.4  Glycosyltransferases > 2.4.1  Hexosyltransferases > 2.4.1.109  dolichyl-phosphate-mannose---protein mannosyltransferase
* Glycosyltransferases > O-Glycan biosynthesis > O-linked Man type
* Glycosyltransferase reactions [br08203.html] > Mannosyltransferase reactions

[Genes in model organisms]
* Homo sapiens (human): POMT1, POMT2
* Mus musculus (house mouse): Pomt2, Pomt1
* Drosophila melanogaster (fruit fly): tw, rt
* Saccharomyces cerevisiae (budding yeast): PMT2, PMT5, PMT1, PMT7, PMT6, PMT4, PMT3
* Rattus norvegicus (rat): Pomt2, Pomt1
* Danio rerio (zebrafish): pomt2, pomt1
* Schizosaccharomyces pombe (fission yeast): ogm4, ogm1, ogm2
* Mycobacterium tuberculosis H37Rv: Rv1002c
* Synechocystis sp. PCC 6803: slr1050

[Cross-references]
* COG: COG1928
* GO: 0004169
* CAZy: GT39

[References]
* Manya H et al. Demonstration of mammalian protein O-mannosyltransferase activity: coexpression of POMT1 and POMT2 required for enzymatic activity. Proc Natl Acad Sci U S A 101:500-5 (2004) doi:10.1073/pnas.0307228101
* Gentzsch M and Tanner W. The PMT gene family: protein O-glycosylation in Saccharomyces cerevisiae is vital. EMBO J 15:5752-9 (1996) PMID:8918452
* VanderVen BC et al. Export-mediated assembly of mycobacterial glycoproteins parallels eukaryotic pathways. Science 309:941-3 (2005) doi:10.1126/science.1114347
